ITGB4: innate immunity interactions
Curated in InnateDB. Organism: Homo sapiens.

- Complex of 3 interactors (physical association). coimmunoprecipitation, keratinocyte, PMID 19940114
- EGFR interacts with ITGB4 (physical association). coimmunoprecipitation, keratinocyte, PMID 19940114
- ITGB4 interacts with SMAD2 (physical association). tandem affinity purification, keratinocyte, keratinocyte cell line, PMID 18729074; affinity chromatography technology, PMID 18729074
- SMAD3 interacts with ITGB4 (physical association). tandem affinity purification, keratinocyte, keratinocyte cell line, PMID 18729074; affinity chromatography technology, PMID 18729074